MNXR201180: reaction in the MetaNetX namespace

Reaction: 3-phenylpropanal (MNXM117611) + diphosphate (MNXM11) + NADP(+) (MNXM5) + AMP (MNXM728294) = 3-phenylpropanoate (MNXM1403) + H(+) (MNXM1) + ATP (MNXM3) + NADPH (MNXM738702)
Mass and charge balanced.
Compounds:
- 3-phenylpropanal (MNXM117611; chebi:39940), C9H10O, charge 0, SMILES O=CCCC1=CC=CC=C1
- diphosphate (MNXM11; chebi:33019), HO7P2, charge -3, SMILES [H]OP(=O)([O-])OP(=O)([O-])[O-]
- NADP(+) (MNXM5; chebi:58349), C21H25N7O17P3, charge -3, SMILES NC(=O)C1=CC=C[N+]([C@@H]2O[C@H](COP(=O)([O-])OP(=O)([O-])OC[C@H]3O[C@@H](N4C=NC5=C4N=CN=C5N)[C@H](OP(=O)([O-])[O-])[C@@H]3O)[C@@H](O)[C@H]2O)=C1
- AMP (MNXM728294; chebi:456215), C10H12N5O7P, charge -2, SMILES NC1=NC=NC2=C1N=CN2[C@@H]1O[C@H](COP(=O)([O-])[O-])[C@@H](O)[C@H]1O
- 3-phenylpropanoate (MNXM1403; chebi:51057), C9H9O2, charge -1, SMILES O=C([O-])CCC1=CC=CC=C1
- H(+) (MNXM1; mnx:PROTON), H, charge 1, SMILES [H+]
- ATP (MNXM3; chebi:30616), C10H12N5O13P3, charge -4, SMILES NC1=NC=NC2=C1N=CN2[C@@H]1O[C@H](COP(=O)([O-])OP(=O)([O-])OP(=O)([O-])[O-])[C@@H](O)[C@H]1O
- NADPH (MNXM738702; chebi:57783), C21H26N7O17P3, charge -4, SMILES NC(=O)C1=CN([C@@H]2O[C@H](COP(=O)([O-])OP(=O)([O-])OC[C@H]3O[C@@H](N4C=NC5=C4N=CN=C5N)[C@H](OP(=O)([O-])[O-])[C@@H]3O)[C@@H](O)[C@H]2O)C=CC1

The same reaction in each source database:
- Rhea 68904: 3-phenylpropanoate + NADPH + ATP + H(+) = 3-phenylpropanal + AMP + diphosphate + NADP(+)
